Early-Stage Defense Mechanism of the Cotton Aphid Aphis gossypii Against Infection With the Insect-Killing Fungus Beauveria bassiana JEF-544
Early-Stage Defense Mechanism of the Cotton Aphid Aphis gossypii Against Infection With the Insect-Killing Fungus Beauveria bassiana JEF-544. Yeram Im, et al. Front Immunol. 2022;13:907088. PMC9201107, F5

Expression of insect hormone-related genes. (A) Enriched insect hormone biosynthesis pathway (analyzed by g:Profiler), (B) Heatmap of insect hormone-related genes with expression level, and (C) Molting response in JEF-544-infected aphid as a defense behavior.
